Phosphatidylethanolamine biosynthesis in Granulibacter bethesdensis (strain ATCC BAA-1260 / CGDNIH1)

Class: Phospholipid metabolism

Sub-pathway: phosphatidylethanolamine from CDP-diacylglycerol
Step 2 of 2: Phosphatidylserine decarboxylase proenzyme, gene psd (GbCGDNIH1_0341), UniProt Q0BVB3, EC 4.1.1.65
  a 1,2-diacyl-sn-glycero-3-phospho-L-serine + H(+) = a 1,2-diacyl-sn-glycero-3-phosphoethanolamine + CO2 [RHEA:20828]
  Cofactors: pyruvate
  Location: Cell membrane; Peripheral membrane protein
  Evidence for the pathway: by sequence model
